Organism: Prochlorococcus marinus (strain MIT 9211)

Sub-pathway: 1-deoxy-D-xylulose 5-phosphate from D-glyceraldehyde 3-phosphate and pyruvate
Step 1 of 1: 1-deoxy-D-xylulose-5-phosphate synthase, gene dxs (P9211_08521), UniProt A9BAC1, EC 2.2.1.7
  D-glyceraldehyde 3-phosphate + pyruvate + H(+) = 1-deoxy-D-xylulose 5-phosphate + CO2 [RHEA:12605]
  Cofactors: Mg(2+), thiamine diphosphate
  Function: Catalyzes the acyloin condensation reaction between C atoms 2 and 3 of pyruvate and glyceraldehyde 3-phosphate to yield 1-deoxy-D-xylulose-5-phosphate (DXP).
  Evidence for the pathway: by sequence model

Pathway: 1-deoxy-D-xylulose 5-phosphate biosynthesis (metabolic intermediate biosynthesis) in Prochlorococcus marinus (strain MIT 9211).
